Shmt2 (MGI:MGI:1277989)
GO-CAM causal activity model. Organism: Mus musculus.

Other statements:
- Shmt2 (located in mitochondrial inner membrane) [high throughput direct assay: PMID 12865426]
- Shmt2 (located in mitochondrion (part of brain)) [high throughput direct assay: PMID 14651853]
- Shmt2 (located in mitochondrion (part of heart)) [high throughput direct assay: PMID 14651853]
- Shmt2 (located in mitochondrion (part of liver)) [high throughput direct assay: PMID 14651853]
- Shmt2 (located in mitochondrion (part of metanephros)) [high throughput direct assay: PMID 14651853]
- Shmt2 (located in mitochondrion) [high throughput direct assay: PMID 18614015]